Network diagram of “component-target-pathway”
Study on the mechanism of Danshen-Guizhi drug pair in the treatment of ovarian cancer based on network pharmacology and in vitro experiment. Chongzhen Qin, et al. PeerJ. 2022;10:e13148. PMC8994495, F6

The circle represents the drug, the octagon represents the drug component, the quadrilateral represents the target, and the inverted triangle represents the pathway. The size of the node is related to the degree value; the greater the degree value, the larger the node.

Automatic matches of the figure's words to Homo sapiens gene names (unchecked): BAX, PRKACA, EGFR, 140821, APP, MAG, ENG, PGR, ACHE
